Rars: innate immunity interactions
Curated in InnateDB. Organism: Mus musculus.

- Eed interacts with Rars (physical association). coimmunoprecipitation, stem cell, embryo, PMID 24457600; affinity chromatography technology, PMID 24457600